5-fluorotryptamine
Homo sapiens, Comparative Toxicogenomics Database, MeSH C034536

5-fluorotryptamine analog results in decreased activity of protein:
- CYP1A2, CYP2B6, CYP2C19, CYP2C8, CYP2C9, CYP2D6, CYP2E1 (PMID 26599973)

Interactions in context:
- [5-fluorotryptamine analog results in decreased activity of CYP1A2 protein] which results in decreased metabolism of Phenacetin (PMID 26599973)
- [5-fluorotryptamine analog results in decreased activity of CYP2B6 protein] which results in decreased metabolism of Bupropion (PMID 26599973)
- [5-fluorotryptamine analog results in decreased activity of CYP2C19 protein] which results in decreased metabolism of Omeprazole (PMID 26599973)
- [5-fluorotryptamine analog results in decreased activity of CYP2C8 protein] which results in decreased metabolism of Amodiaquine (PMID 26599973)
- [5-fluorotryptamine analog results in decreased activity of CYP2C9 protein] which results in decreased metabolism of Diclofenac (PMID 26599973)
- [5-fluorotryptamine analog results in decreased activity of CYP2D6 protein] which results in decreased metabolism of Dextromethorphan (PMID 26599973)
- [5-fluorotryptamine analog results in decreased activity of CYP2E1 protein] which results in decreased metabolism of Chlorzoxazone (PMID 26599973)

Effects on cell and tissue processes:
- 5-fluorotryptamine analog results in decreased androgen metabolic process, in Microsomes, Liver (PMID 26599973)
- [5-fluorotryptamine analog results in decreased androgen metabolic process] which results in decreased metabolism of Testosterone, in Microsomes, Liver (PMID 26599973)
